SDC3: pathway-derived functional interactions
Reactome functional interaction network. Organism: Homo sapiens.

- SDC3 acts on [activation] CX3CR1.
- SDC3 is acted on by [activation] APH1A, APH1B, HAVCR1, NCSTN, NRP1, PSEN1, PSENEN, PTN.
- SDC3 is acted on by [catalysis] B3GALT6, B3GAT1, B3GAT2, B3GAT3, B4GALT7, EXT1, EXT2, FURIN, GLCE, HPSE, HS2ST1, HS3ST1, HS3ST2, HS3ST3A1, HS3ST3B1, HS3ST5, HS3ST6, HS6ST1, HS6ST2, LRP1, LRP2, LRP8, NDST1, NDST2, XYLT1, XYLT2.
- SDC3 is functionally linked, without direction, to [catalysis, inhibition] TMPRSS2.
- SDC3 is functionally linked, without direction, to [same complex, shared input] ACE2, AGRP, APOA1, APOA2, APOA4, APOB, APOC2, APOC3, APOE, CASK, CTTN, CXCL8, EGFR, FYN, HPSE2, MC4R, NCAN, PSG1, SRC, TNC.
- SDC3 is functionally linked, without direction, to [shared input] POMC.